MNXR145977: phosphatidylglycerophosphate transport via ABC system (n-C16:1, periplasm)

Reaction: H(+) [side 1] + ADP [side 1] + Phosphatidylglycerophosphate dihexadec-9-enoyl [side 2] + phosphate [side 1] = ATP [side 1] + Phosphatidylglycerophosphate dihexadec-9-enoyl [side 1] + H2O [side 1]
Mass and charge balanced. Transport between compartments.
Compounds:
- H(+) (MNXM1; mnx:PROTON), H, charge 1, SMILES [H+]
- ADP (MNXM40333; chebi:456216), C10H12N5O10P2, charge -3, SMILES NC1=NC=NC2=C1N=CN2[C@@H]1O[C@H](COP(=O)([O-])OP(=O)([O-])[O-])[C@@H](O)[C@H]1O
- Phosphatidylglycerophosphate dihexadec-9-enoyl (MNXM739996; seedM:cpd15546)
- phosphate (MNXM9; chebi:43474), HO4P, charge -2, SMILES [H]OP(=O)([O-])[O-]
- ATP (MNXM3; chebi:30616), C10H12N5O13P3, charge -4, SMILES NC1=NC=NC2=C1N=CN2[C@@H]1O[C@H](COP(=O)([O-])OP(=O)([O-])OP(=O)([O-])[O-])[C@@H](O)[C@H]1O
- H2O (WATER; mnx:WATER), H2O, charge 0, SMILES [H]O[H]

The same reaction in each source database:
- ModelSEED rxn09098 (phosphatidylglycerophosphate transport via ABC system (n-C16:1, periplasm); PGP161abcpp; phosphatidylglycerophosphate transport via ABC system (n-C16:1)): H2O [inside] + ATP [inside] + Phosphatidylglycerophosphate dihexadec-9-enoyl [inside] = ADP [inside] + Phosphate [inside] + H+ [inside] + Phosphatidylglycerophosphate dihexadec-9-enoyl [outside]
